Organism: Homo sapiens
Assembly: Homotrimer

Components:
- MMRN1 processed chain (Multimerin-1, UniProt Q13201-PRO_0000367047), 3 copies

Disease: Gray platelet syndrome (GPS) [MONDO:0007686]: a rare inherited bleeding disorder characterized by macrothrombocytopenia, myelofibrosis, splenomegaly and typical gray appearance of platelets on Wright stained peripheral blood smear. Onset of clinical symptoms is generally in the neonatal period or in early childhood while age of diagnosis is variable. Presenting features include low platelet counts, easy bruising (petechiae), prolonged bleeding and epistaxis. Patients often have myelofibrosis and splenomegaly. Bleeding tendency is usually mild to moderate in GPS patients with mild thrombocytopenia. However, thrombocytopenia and myelofibrosis in GPS are progressive in nature; GPS may result in fatal hemorrhage especially in adulthood when platelet counts are further decreased. Female patients may develop menorrhagia.
Evidence: biological system reconstruction evidence based on paralogy evidence used in manual assertion (ECO:0005546)
References: PMID 16363244, PMID 19132231, PMID 22566882, PMID 9454761, PMID 7642592, PMID 19175495

Complex: Platelet glycoprotein Ia* complex
Complex Portal accession: CPX-460
Also called: EMILIN-4 complex; Platelet glycoprotein Ia* complex; Elastic microfibrillar interface 4 complex; Multimerin complex

Glycoprotein complex of the C1q/TNF superfamily involved in cell adhesion of vascular endothelial cells and platelets via binding to integrins alphaIIb-beta3 (CPX-1799) and alphav-beta3 (CPX-1795). Binding to Factor V (P12259) and Factor Va (activated Factor V) inhibits thrombin generation. Sequestered in platelet alpha granules prior to secretion into the extracellular matrix (ECM).

Properties: The basic functional unit is a homotrimer but these will combine and form supramolecular Multimerin structures. The gC1q domain is crucial for the trimerisation and multimerisation. Multimerin can be spliced into two other variants, Multimerin-1 (Q13201-PRO_0000007821, complex CPX-445) and 155 kDa platelet multimerin (Q13201-PRO_0000367048, complex CPX-461).

Gene Ontology: Multimerin complex (GO:1990972); positive regulation of platelet aggregation (GO:1901731); negative regulation of wound healing (GO:0061045); platelet alpha granule (GO:0031091); integrin binding involved in cell-matrix adhesion (GO:0098640); cell adhesion mediated by integrin (GO:0033627); extracellular matrix structural constituent (GO:0005201); extracellular matrix (GO:0031012)